Chloropyramine H1-Antihistamine Blood Vessel Constriction Action Pathway (SMP0175005, PW176692)

Organism: Homo sapiens
Category: Metabolite Pathway / Drug Action

Description:
Chloropyramine is a first-generation H1-antihistamine. H1-antihistamines interfere with the agonist action of histamine at the H1 receptor and are administered to attenuate inflammatory process in order to treat conditions such as allergic rhinitis, allergic conjunctivitis, and urticaria. H1-antihistamines act on H1 receptors in T-cells to inhibit the immune response, in blood vessels to constrict dilated blood vessels, and in smooth muscles of lungs and intestines to relax those muscles. Allergies causes blood vessel dilation which causes swelling (edema) and fluid leakage. Chloropyramine inhibits the H1 histamine receptor on blood vessel endothelial cells. This normally activates the Gq signalling cascade which activates phospholipase C which catalyzes the production of Inositol 1,4,5-trisphosphate (IP3) and Diacylglycerol (DAG). Because of the inhibition, IP3 doesn't activate the release of calcium from the sarcoplasmic reticulum, and DAG doesn't activate the release of calcium into the cytosol of the endothelial cell. This causes a low concentration of calcium in the cytosol, and it, therefore, cannot bind to calmodulin. Calcium bound calmodulin is required for the activation of the calmodulin-binding domain of nitric oxide synthase. The inhibition of nitric oxide synthesis prevents the activation of myosin light chain phosphatase. This causes an accumulation of myosin light chain-phosphate which causes the muscle to contract and the blood vessel to constrict, decreasing the swelling and fluid leakage from the blood vessels caused by allergens.

Proteins:
Protein kinase C alpha type (PRKCA, P17252); Histamine H1 receptor (HRH1, P35367); Nitric oxide synthase, endothelial (NOS3, P29474); Voltage-dependent P/Q-type calcium channel subunit alpha-1A (CACNA1A, O00555); Voltage-dependent L-type calcium channel subunit beta-1 (CACNB1, Q02641); Voltage-dependent calcium channel subunit alpha-2/delta-2 (CACNA2D2, Q9NY47); Inositol 1,4,5-trisphosphate receptor type 1 (ITPR1, Q14643); Myosin light chain 3 (MYL3, P08590); Calmodulin-1 (CALM1, P0DP23); Myosin light chain kinase, smooth muscle (MYLK, Q15746); Phospholipase; Calmodulin

Genes in the diagram:
GNAQ, PLCB1, PPP1CB

Compounds and other labels in the diagram:
Activation; Calcium; Chloropyramine; Citrulline; diacylglycerol; FAD; Flavin Mononucleotide; Histamine; Hydrogen Ion; Inhibition; Inositol 1,4,5-trisphosphate; L-Arginine; Magnesium; Manganese; NADP; NADPH; Nitric oxide; Oxygen; Phosphatidylinositol 4,5-bisphosphate; Protein; Tetrahydrobiopterin; Water

References:
PMID 22035879, PMID 7913608, PMID 2174351, PMID 11752352, PMID 2890562, PMID 6701456, PMID 1678430, PMID 4074605, PMID 6449094, PMID 29126136, PMID 6385987, PMID 7925473, PMID 12508121, PMID 3417683, PMID 3357795, PMID 2789520, PMID 11118617